MNXR171333: reaction in the MetaNetX namespace

Reaction: H(+) (MNXM1) + N,N'-diacetylchitobionate (MNXM746990) = N,N'-diacetylchitobiono-1,5-lactone (MNXM746987) + H2O (WATER)
Mass and charge balanced.
Compounds:
- H(+) (MNXM1; mnx:PROTON), H, charge 1, SMILES [H+]
- N,N'-diacetylchitobionate (MNXM746990; chebi:143149), C16H27N2O12, charge -1, SMILES CC(=O)N[C@H]1[C@H](O[C@@H]([C@H](O)[C@@H](NC(C)=O)C(=O)[O-])[C@H](O)CO)O[C@H](CO)[C@@H](O)[C@@H]1O
- N,N'-diacetylchitobiono-1,5-lactone (MNXM746987; chebi:143145), C16H26N2O11, charge 0, SMILES CC(=O)N[C@H]1[C@H](O[C@H]2[C@H](O)[C@@H](NC(C)=O)C(=O)O[C@@H]2CO)O[C@H](CO)[C@@H](O)[C@@H]1O
- H2O (WATER; mnx:WATER), H2O, charge 0, SMILES [H]O[H]

The same reaction in each source database:
- Rhea 59556: N,N'-diacetylchitobiono-1,5-lactone + H2O = N,N'-diacetylchitobionate + H(+)
